Pathway figure: GD T cells activation
Paper: γδ T Cells: The Ideal Tool for Cancer Immunotherapy. Mahboubeh Yazdanifar, et al. Cells. 2020 May;9(5):1305. PMC7290982, Figure 1
Possible Homo sapiens genes, matched automatically to the figure's text: APC, KLHL27, MICB, MICA, CD28

Caption: Mechanisms of γδ T cells activation. Bisphosphonates (BP) and nitrogenous-BP (N-BP) block the farnesyl pyrophosphate synthase (FPPS) enzyme in isoprenoid biosynthesis pathway in target cell or antigen presenting cells (APC) which leads to the accumulation of isopentenyl pyrophosphate (IPP) and its metabolites. IPP and geranyl pyrophosphate (GPP) react with cytoplasmic tail of butyrophilin-3 subfamily molecules (e.g., BTN3A1) and stir a change which is detectable by γδ TCR. IPP metabolites can also be converted into an ATP analog (ApppI). ApppI can be presented at the cell surface and be recognized by the γδ TCR; however, the molecular mechanism of this process is not yet clear. Some of the known ligands for Vδ1 and Vδ2 T cells are shown here. Cell stress and bacterial pathogens induce expression of MHC class I chain-related protein A and protein B (MICA/MICB) molecules which react with NKG2D on Vδ1. MICA also binds to NKG2D on Vγ9Vδ2 T cells. Several members of BTN family such as BTN3A1, BTN3A2, and BTN2A can bind to Vδ2 TCR and activate Vδ2 T cells. This activation is often via mechanisms involving multimerization of BTN molecules and exerting a synergistic effect. Moreover, UL16-binding protein (ULBP) which is a ligand for NKG2D receptor, as well as involvement of CD28 and 4-1BB receptors with their ligands provides additional costimulatory signals for γδ T cells.
